EC 4.1.1.11, aspartate 1-decarboxylase (SABIO-RK enzyme)
Other names: L-aspartate 1-carboxy-lyase (beta-alanine-forming); aspartate alpha-decarboxylase; L-aspartate alpha-decarboxylase; aspartic alpha-decarboxylase; L-aspartate 1-carboxy-lyase
Class: Lyases > Carbon-carbon lyases > carboxy-lyases

Reactions measured:
- L-Aspartate <-> CO2 + beta-Alanine